MNXR123918: trans-2-enoyl-CoA reductase (NAD(+))

Reaction: NADH + a 4-saturated (2E)-enoyl-CoA = a 2,3,4-saturated fatty acyl CoA + NAD(+)
Not balanced or not checked.
Compounds:
- NADH (MNXM10; chebi:57945), C21H27N7O14P2, charge -2, SMILES NC(=O)C1=CN([C@@H]2O[C@H](COP(=O)([O-])OP(=O)([O-])OC[C@H]3O[C@@H](N4C=NC5=C4N=CN=C5N)[C@H](O)[C@@H]3O)[C@@H](O)[C@H]2O)C=CC1
- a 4-saturated (2E)-enoyl-CoA (MNXM728526; chebi:85097), C25H35N7O17P3S*, charge -4, SMILES [*]C/C=C/C(=O)SCCNC(=O)CCNC(=O)[C@H](O)C(C)(C)COP(=O)([O-])OP(=O)([O-])OC[C@H]1O[C@@H](N2C=NC3=C2N=CN=C3N)[C@H](O)[C@@H]1OP(=O)([O-])[O-]
- a 2,3,4-saturated fatty acyl CoA (MNXM728069; chebi:71626), C25H37N7O17P3S*, charge -4, SMILES [*]CCCC(=O)SCCNC(=O)CCNC(=O)[C@H](O)C(C)(C)COP(=O)([O-])OP(=O)([O-])OC[C@H]1O[C@@H](N2C=NC3=C2N=CN=C3N)[C@H](O)[C@@H]1OP(=O)([O-])[O-]
- NAD(+) (MNXM8; chebi:57540), C21H26N7O14P2, charge -1, SMILES NC(=O)C1=CC=C[N+]([C@@H]2O[C@H](COP(=O)([O-])OP(=O)([O-])OC[C@H]3O[C@@H](N4C=NC5=C4N=CN=C5N)[C@H](O)[C@@H]3O)[C@@H](O)[C@H]2O)=C1
EC numbers: 1.3.1.44 (trans-2-enoyl-CoA reductase (NAD(+)))

The same reaction in each source database:
- MetaCyc TRANS-2-ENOYL-COA-REDUCTASE-NAD+-RXN: a 2,3,4-saturated fatty acyl CoA + NAD+ <= a (2E)-2-enoyl-CoA + NADH + H+
